Ligand: Adam15
Organism: Mus musculus
Protein name: Disintegrin and metalloproteinase domain-containing protein 15

Receptors in cell-cell communication lists:
- Itga9 (Integrin alpha-9): listed by Cain 2020, CellTalkDB, ConnectomeDB2025, LIANA mouse consensus, NicheNet v1, OmniPath ligrecextra, Skelly 2018; inferred from the human pair; stimulation; PMID 10944520
- Itgb1 (Integrin beta-1): listed by Cain 2020, CellTalkDB, ConnectomeDB2025, LIANA mouse consensus, NicheNet v1, OmniPath ligrecextra, Skelly 2018; inferred from the human pair; stimulation; PMID 10944520, 9914169
- Itga5 (Integrin alpha-5): listed by Cain 2020, ConnectomeDB2025, LIANA mouse consensus, NicheNet v1, OmniPath ligrecextra, Skelly 2018; inferred from the human pair; stimulation; PMID 9914169, 9516430
- Itgav (Integrin alpha-V): listed by Cain 2020, CellTalkDB, ConnectomeDB2025, LIANA mouse consensus, OmniPath ligrecextra, Skelly 2018; inferred from the human pair; PMID 18390692, 11882657, 9516430, 9914169
- Itgb3 (Integrin beta-3): listed by Cain 2020, ConnectomeDB2025, LIANA mouse consensus, NicheNet v1, OmniPath ligrecextra, Skelly 2018; inferred from the human pair; stimulation; PMID 9516430, 9914169
- Cdh1 (Cadherin-1): listed by NicheNet v1; predicted